Slc20a1 (MGI:MGI:108392)
GO-CAM causal activity model. Organism: Mus musculus.

Annotated activities:
- Slc20a1 acts causally upstream of or within biomineral tissue development [mutant phenotype: PMID 27812542]
Other statements:
- Slc20a1 (located in plasma membrane (part of osteoclast)) [direct assay: PMID 12606316]